Benzamides
Mus musculus, Comparative Toxicogenomics Database, MeSH D001549

Benzamides results in increased expression of mRNA:
- Adipoq, Cebpa (PMID 28242381)

Interactions in context:
- Benzamides promotes the reaction [INS1 protein results in increased uptake of Glucose] (PMID 28242381)

Effects on cell and tissue processes:
- Benzamides results in increased fat cell differentiation, in 3T3-L1 Cells (PMID 28242381)
- Benzamides results in increased glucose import, in Muscles, Myoblasts, Cell Line (PMID 28242381)
